Signaling Pathways Used by the Specialized Pro-Resolving Mediator Maresin 2 Regulate Goblet Cell Function: Comparison with Maresin 1
Signaling Pathways Used by the Specialized Pro-Resolving Mediator Maresin 2 Regulate Goblet Cell Function: Comparison with Maresin 1. Markus V. Olsen, et al. Int J Mol Sci. 2022 Jun;23(11):6233. PMC9181304, F11

Schematic diagram of signaling pathways activated by Maresin 2 (MaR2) (orange arrows) compared to the pathways activated by Maresin 1 (MaR1) (blue arrows). MaR2 activates the BLT1 receptor activating PLD, AC, PLA2, and PLC. PLD and AC activate downstream molecules that increase [Ca2+]i causing glycoprotein secretion. PLA2 and the PLC pathway stimulates glycoprotein secretion by another unknown mechanism than increasing [Ca2+]i.

Text mining of the figure suggests these Homo sapiens genes: FPR2, HSH2D, PRRT2, PRKCA, PRKCB, PRKCD, PRKCE, PRKCG, PRKCH, PRKCI, PRKCQ, PRKCZ, PRKD3, GPLD1, PLD1, PLD2, PLD3, PLD4, PLD5, PLD6, LTB4R, HSPG2, PLCE1, PLCZ1, PLCB1, PLCB2, PLCB3, PLCB4, PLCD1, PLCD3, PLCD4, PLCG1, PLCG2, ADCY1, ADCY2, ADCY3, ADCY4, ADCY5, ADCY6, ADCY7, ADCY8, ADCY9, ADCY10, PRKAR1A, PRKAR1B, PRKAR2A, PRKAR2B, PRKACA, PRKACB, PRKACG, MUC5AC
